iAF987: Metal Respiration
Organism: Geobacter metallireducens GS-15
6 reactions and 4 genes.

- Mn4+ + 2 Outer Membrane Cytochrome c reduced (high potential) -> Manganese + 2 Outer Membrane Cytochrome c type oxidized (high potential) in the extracellular space. Mn(IV) Reductase, encoded by omcZ. MetaNetX MNXR101672.
- Outer Membrane Cytochrome c reduced (high potential) + Vanadium(V) -> Outer Membrane Cytochrome c type oxidized (high potential) + Vanadium(IV) in the extracellular space. Vanadium(V) reductase, encoded by omcZ. MetaNetX MNXR105191.
- Iron (Fe3+) + Outer Membrane Cytochrome c reduced (high potential) -> Fe2+ + Outer Membrane Cytochrome c type oxidized (high potential) in the extracellular space. Fe (III) Reductase: G sulfurreducens, encoded by omcN or omcP or omcO or omcZ. MetaNetX MNXR99559.
- 3 Fe2+ + Technetium(VII) -> 3 Iron (Fe3+) + Technetium(IV) in the extracellular space. Tc(VII)Fe reductase, encoded by omcZ. MetaNetX MNXR104740.
- 2 Technetium(VII) + 3 Uranium(IV) -> 2 Technetium(IV) + 3 Uranium(VI) in the extracellular space. Tc(VII)U reductase, encoded by omcZ. MetaNetX MNXR104746.
- 2 Outer Membrane Cytochrome c reduced (high potential) + Uranium(VI) -> 2 Outer Membrane Cytochrome c type oxidized (high potential) + Uranium(IV) in the extracellular space. U(VI) reductase, encoded by omcZ. MetaNetX MNXR105151.